Relations of Homo sapiens ARL4C in Comparative Toxicogenomics Database, through Pathway Commons
Pathway Commons computed the links between genes from records about chemicals. Many just mean that two genes share a chemical or a treatment in the cited papers.

ARL4C has its expression controlled by ESR2 [PMID 19059307]; NAT10 [PMID 35877022]; NOG [PMID 27188386]; TGFB1 [PMID 30165855].
ARL4C is affected by 1-chloro-2,4-dinitrobenzene [PMID 17374397]; 17beta-estradiol [PMID 14699072, 20660070, 30165855]; 17beta-hydroxy-5alpha-androstan-3-one [PMID 29581250]; 2,3,7,8-tetrachlorodibenzodioxine [PMID 27913140]; 2-palmitoylglycerol [PMID 37199045]; 3,3',4,4',5-pentachlorobiphenyl [PMID 29947894]; 5-fluorouracil [PMID 16510598]; Arsenic [PMID 25304211]; Arsenic Trioxide [PMID 15725085]; CGP 52608 [PMID 28238834]; Lactic Acid [PMID 30851411]; Licochalcone B [PMID 33647349]; N-methyl-4-phenylpyridinium [PMID 24810058, 28801915]; S-(1,2-dichlorovinyl)-L-cysteine [PMID 35811015]; Zinc deficiency [PMID 16979875]; aflatoxin B1 [PMID 19770486, 27153756, 33354967]; albendazole [PMID 16861626]; all-trans-retinoic acid [PMID 15498508]; aristolochic acid A [PMID 33212167]; benzo[a]pyrene [PMID 19770486, 20064835, 20106945, 27901495, 30453624, 32234424]; bisphenol A [PMID 27685785, 37581432]; bortezomib [PMID 20977926]; calcitriol [PMID 26485663]; carbamazepine [PMID 25979313]; crocidolite asbestos [PMID 25351596].
ARL4C is affected by cyclosporin A [PMID 20106945, 22147139]; dimethylarsinous acid [PMID 23487506]; disodium selenite [PMID 18175754]; dorsomorphin [PMID 27188386]; doxorubicin [PMID 30031762]; entinostat [PMID 26272509, 27188386]; eugenol [PMID 17374397]; folic acid [PMID 17320366]; fonofos [PMID 22847954]; hydrogen peroxide [PMID 20044591]; indometacin [PMID 16984733]; irinotecan [PMID 18927307]; ivermectin [PMID 16861626]; lipopolysaccharide [PMID 35811015]; nickel atom [PMID 24768652, 25583101]; nickel sulfate [PMID 17374397, 18651567]; ochratoxin A [PMID 22124623]; paracetamol [PMID 26690555, 29067470]; parathion [PMID 22847954]; phenobarbital [PMID 19159669]; phorbol 13-acetate 12-myristate [PMID 16979875]; progesterone [PMID 20660070, 20864642]; propanal [PMID 26079696]; raloxifene hydrochloride [PMID 14699072, 19059307]; silicon dioxide [PMID 25351596].
ARL4C is affected by sunitinib [PMID 31533062]; tamibarotene [PMID 15498508]; tamoxifen [PMID 19059307]; terbufos [PMID 22847954]; trichostatin A [PMID 26272509, 27188386]; tris(2-butoxyethyl) phosphate [PMID 29024780]; urethane [PMID 28818685]; valproic acid [PMID 23179753, 25979313, 27188386, 29154799]; vorinostat [PMID 27188386]; zoledronic acid [PMID 24714768].
ARL4C is in a complex with RORA.